Text mining of the figure suggests these Homo sapiens genes: CHRDL1, KLHDC8B, SUCO, XRCC1, PBRM1, SLC12A3

Caption: Chlorophyll degradation pathway in cyanobacteria (Spirulina major). PS LHC photosystem light harvesting complex, MgCh magnesium dechelatase, Chl chlorophyllase, PhO pheophorbide a oxygenase, RCC red chlorophyll catabolite, RCCR red chlorophyll catabolite reductase, pFCC primary fluorescent chlorophyll catabolite, FCC fluorescent chlorophyll catabolite, DFCC dioxobilin-type fluorescent chlorophyll catabolite, DNCC dioxobilin-type non-fluorescent chlorophyll catabolite
Paper: Evolutionary adaptations of cyanobacterial polyhydroxybutyrate (PHB) biosynthesis and metabolic pathways in Spirulina, Arthrospira, and Limnospira spp. Fayaazuddin Thajuddin, et al. Sci Rep. 2025;15(NA). PMC12238407, F7
Pathway figure: Chlorophyll degradation pathway in cyanobacteria (Spirulina major)
